3-(4-sulfophenyl)butanoate degradation

Organisms with evidence: Comamonas testosteroni KF-1
Source: MetaCyc
The source copy stores no step order; order and directions below are inferred from shared metabolites.

Steps:
1. 3-(4-sulfophenyl)butanoate => 4-sulfoacetophenone (RXN-15636)
   no enzyme is linked to this step in the database
2. 4-sulfoacetophenone + NADPH + H+ + oxygen => 4-sulfophenyl acetate + NADP+ + H2O (EC 1.14.13.-; RXN-15637)
   enzyme: 4-sulfoacetophenone monooxygenase [Comamonas testosteroni KF-1], encoded by CtesDRAFT_PD5437 (B7X4D9); cofactors: FAD
3. 4-sulfophenyl acetate + H2O => 4-sulfophenol + acetate + H+ (EC 3.1.1.-; RXN-15638)
   enzyme: 4-sulfophenyl acetate esterase [Comamonas testosteroni KF-1], encoded by CtesDRAFT_PD5438 (B7X4E0)

Genes (2): CtesDRAFT_PD5437, CtesDRAFT_PD5438

Identifier: PWY-7521
Pathway class: Sulfoaromatic Compound Degradation
Expected taxonomic range: Pseudomonadota
Key reactions: 4-sulfophenyl acetate esterase; 4-sulfoacetophenone monooxygenase
